An enzyme

Name of this enzyme: medium-chain-alcohol O-fatty-acyltransferase
EC 2.3.1.332
Also called: wax synthase (ambiguous); wax-ester synthase (ambiguous)

## Orthologs
- diacylglycerol O-acyltransferase 2-like protein 3 (DGAT2L3, AWAT1, K11171): human AWAT1
- acyl-CoA:medium-chain-alcohol O-acyltransferase (PhWS1, K28314)
